Dichlorvos
Schistosoma haematobium, Comparative Toxicogenomics Database, MeSH D004006

Dichlorvos results in decreased activity of protein:
- ACHE (PMID 15811534)
